NFKB Antagonist CDGSH Iron-Sulfur Domain 2 Is a Promising Target for the Treatment of Neurodegenerative Diseases
The NFκB Antagonist CDGSH Iron-Sulfur Domain 2 Is a Promising Target for the Treatment of Neurodegenerative Diseases. Woon-Man Kung, et al. Int J Mol Sci. 2021 Jan;22(2):934. PMC7832822, F1

Diagram of the benefit of CISD2-elevating strategies in neurodegenerative diseases (NDs). NFκB-provoked inflammation and mitochondrial dysfunction underlie the pathogenesis of NDs. Accumulation of misfolded proteins in the central nervous system (CNS) induces neuroinflammation by triggering the activation of microglia, astrocytes, and glia-secreted proinflammatory cytokines/chemokines. Advanced neuroinflammation consequently leads to mitochondrial dysfunction and the production of mitochondrial damage-associated molecular patterns (DAMP), which promote the activation of NLRP3 inflammasome and subsequently exaggerate neuroinflammation. Through association with PPAR-β and prevention of IκB degradation, CISD2 can inhibit NFκB activation (red bar). Therapeutic strategies that upregulate CISD2 have the potential to attenuate the PPAR-β/IκB/NFκB signaling pathway and mitigate NFκB-provoked inflammation and mitochondrial dysfunction implicated in NDs.

Possible Homo sapiens genes, matched automatically to the figure's text: CISD2, PPARD, NLRP3
